Pathway: molybdopterin biosynthesis
Organism: Methylococcus capsulatus (strain ATCC 33009 / NCIMB 11132 / Bath)

Class: Cofactor biosynthesis

Member: Cyclic pyranopterin monophosphate synthase, gene moaC (MCA2730), UniProt Q603S0, EC 4.6.1.17
  (8S)-3',8-cyclo-7,8-dihydroguanosine 5'-triphosphate = cyclic pyranopterin phosphate + diphosphate [RHEA:49580]
  Function: Catalyzes the conversion of (8S)-3',8-cyclo-7,8-dihydroguanosine 5'-triphosphate to cyclic pyranopterin monophosphate (cPMP).
  Evidence for the pathway: by sequence model
